superpathway of fatty acid biosynthesis I (E. coli)

Source: MetaCyc pathway diagram

Identifier: PWY0-881

Processes:
1. H+ + a malonyl-[acp] => an acetyl-[acp] + CO2
   catalysed by: KASI
2. an acetyl-[acp] + coenzyme A <=> acetyl-CoA + acyl-carrier protein
   catalysed by: KASIII (inhibited by pantetheine, iodoacetamide, thiolactomycin, N-ethylmaleimide, coenzyme A); fatty acid synthase, β subunit; fatty acid synthase
3. a [carboxyl-carrier protein dimer]-N6-carboxybiotinyl-L-lysine + acetyl-CoA => a [biotin carboxyl-carrier-protein dimer]-N6-biotinyl-L-lysine + malonyl-CoA
   catalysed by: acetyl-CoA carboxyltransferase (AccD, AccA) (inhibited by moiramide B, dethiobiotin, an acyl-[acyl-carrier protein], a pyrrolidine dione); acetyl-CoA carboxyltransferase (At2g38040, acetyl-CoA carboxyltransferase β subunit); acetyl-/propionyl-coenzyme A carboxylase (AccA3, AccD6); acetyl-CoA carboxyltransferase (AccD, AccA); acetyl-CoA carboxylase 2; acyl CoA carboxylase holoenzyme (acyl CoA carboxylase biotin carboxyl carrier protein subunit, acyl CoA carboxylase biotin carboxylase subunit, acyl CoA carboxylase carboxyltransferase subunit); acyl CoA carboxylase (AccB, PccB, AccC) (needs or is activated by Mg2+) (inhibited by succinyl-CoA, malonyl-CoA, (R)-methylmalonyl-CoA, coenzyme A); acetyl-CoA carboxylase 1
4. a malonyl-[acp] + an acetyl-[acp] + H+ => acyl-carrier protein + CO2 + an acetoacetyl-[acp]
   catalysed by: KASII (inhibited by cerulenin, thiolactomycin); fatty acid synthase, α subunit; KASI (inhibited by cerulenin, thiolactomycin, iodoacetamide); fatty acid synthase; YER061C
5. a (3R)-3-hydroxydecanoyl-[acp] => a (2E)-dec-2-enoyl-[acp] + H2O
   catalysed by: FabN; Fas; 3-hydroxyacyl-[acp] dehydrase; fatty acid synthase; FabA; FabZ; fatty acid synthase, β subunit
6. a (2E)-dec-2-enoyl-[acp] <=> a (3Z)-dec-3-enoyl-[acp]
   catalysed by: FabX; FabM; FabA; FabN
7. H+ + a (3Z)-dec-3-enoyl-[acp] + a malonyl-[acp] => a (5Z)-3-oxododec-5-enoyl-[acp] + CO2 + acyl-carrier protein
   catalysed by: FabO; KASI; FabF
8. acyl-carrier protein + malonyl-CoA => a malonyl-[acp] + coenzyme A
   catalysed by: fatty acid synthase, β subunit; [acyl-carrier protein] S-malonyltransferase; fatty acid synthase; FabD; MCT [membrane]; YOR221C; FabD (inhibited by iodoacetamide, coenzyme A, p-chloromercuribenzoate, acetyl-CoA, N-ethylmaleimide, a malonyl-[acp]); malonyl-CoA:ACP transacylase
9. H+ + NADPH + a 3-oxoacyl-[acp] => NADP+ + a (3R)-3-hydroxyacyl-[acyl-carrier protein]
   catalysed by: RhlG; fatty acid synthase, α subunit; 3-oxoacyl-[acyl-carrier-protein] reductase, chloroplastic; fatty acid synthase
10. a (3R)-3-hydroxyacyl-[acyl-carrier protein] => H2O + a trans-2-enoyl-[acyl-carrier protein]
   catalysed by: 3-hydroxyacyl-[acp] dehydrase; FabA (inhibited by 3-decynoyl-N-acetylcysteamine); FabZ
11. H+ + NADH + a trans-2-enoyl-[acyl-carrier protein] => NAD+ + a 2,3,4-saturated fatty acyl-[acp]
   catalysed by: enoyl-[acyl-carrier-protein] reductase [NADH], chloroplastic; FabV
12. H+ + a trans-2-enoyl-[acyl-carrier protein] + NADPH => a 2,3,4-saturated fatty acyl-[acp] + NADP+
   catalysed by: fatty acid synthase, β subunit; fatty acid synthase
13. a 2,3,4-saturated fatty acyl-[acp] + H+ + a malonyl-[acp] => acyl-carrier protein + a 3-oxoacyl-[acp] + CO2
   catalysed by: fatty acid synthase; fatty acid synthase, α subunit; KASI (inhibited by acyl-carrier protein, thiolactomycin, cerulenin, iodoacetamide); 3-oxoacyl-[acyl-carrier-protein] synthase I, chloroplastic; KASII (inhibited by cerulenin, thiolactomycin, platensimycin)
14. a malonyl-[acp] + acetyl-CoA + H+ => CO2 + an acetoacetyl-[acp] + coenzyme A
   catalysed by: KASIII (inhibited by thiolactomycin, an acyl-[acyl-carrier protein]); Fas; FabY; KAS III
15. NADPH + a (5Z)-3-oxododec-5-enoyl-[acp] + H+ => a (3R,5Z)-3-hydroxydodec-5-enoyl-[acp] + NADP+
16. a (3R,5Z)-3-hydroxydodec-5-enoyl-[acp] => a (3E,5Z)-dodeca-3,5-dienoyl-[acp] + H2O
   catalysed by: FabZ
17. H+ + NADH + a (3E,5Z)-dodeca-3,5-dienoyl-[acp] => NAD+ + a (5Z)-dodec-5-enoyl-[acp]
